MNXR130059: aldose reductase

Reaction: H(+) (MNXM1) + 4-methylbenzaldehyde (MNXM4077) + NADPH (MNXM738702) = 4-methylbenzyl alcohol (MNXM3500) + NADP(+) (MNXM5)
Mass and charge balanced.
Compounds:
- H(+) (MNXM1; mnx:PROTON), H, charge 1, SMILES [H+]
- 4-methylbenzaldehyde (MNXM4077; chebi:28617), C8H8O, charge 0, SMILES CC1=CC=C(C=O)C=C1
- NADPH (MNXM738702; chebi:57783), C21H26N7O17P3, charge -4, SMILES NC(=O)C1=CN([C@@H]2O[C@H](COP(=O)([O-])OP(=O)([O-])OC[C@H]3O[C@@H](N4C=NC5=C4N=CN=C5N)[C@H](OP(=O)([O-])[O-])[C@@H]3O)[C@@H](O)[C@H]2O)C=CC1
- 4-methylbenzyl alcohol (MNXM3500; chebi:1895), C8H10O, charge 0, SMILES CC1=CC=C(CO)C=C1
- NADP(+) (MNXM5; chebi:58349), C21H25N7O17P3, charge -3, SMILES NC(=O)C1=CC=C[N+]([C@@H]2O[C@H](COP(=O)([O-])OP(=O)([O-])OC[C@H]3O[C@@H](N4C=NC5=C4N=CN=C5N)[C@H](OP(=O)([O-])[O-])[C@@H]3O)[C@@H](O)[C@H]2O)=C1
EC numbers: 1.1.1.21 (aldose reductase)

The same reaction in each source database:
- SABIO-RK 10806: H+ + NADPH + p-Tolualdehyde = NADP+ + alpha-Hydroxy-p-xylene
